MBT domain containing
Organism: Homo sapiens
Source: HGNC, mainclass

Members (9):
1. L3MBTL1, L3MBTL2, L3MBTL3, L3MBTL4, MBTD1, SCMH1, SCML2, SFMBT1, SFMBT2